GNMT: innate immunity interactions
Curated in InnateDB. Organism: Homo sapiens.

- ARRB1 physically associates with GNMT (physical association). coimmunoprecipitation, epithelial cell, embryonic kidney cell line, PMID 21988832
- ARRB1 physically associates with GNMT (physical association). pull down, epithelial cell, embryonic kidney cell line, PMID 21988832